WDR96: innate immunity interactions
Curated in InnateDB. Organism: Homo sapiens.

WDR96 interacts with YWHAE (physical association). anti tag coimmunoprecipitation, epithelial cell, embryonic kidney cell line, PMID 20462248; affinity chromatography technology, PMID 20462248